MNXR205656: reaction in the MetaNetX namespace

Reaction: UDP + (GalNAc)1 (GlcNAc)1 (Ser/Thr)1 = UDP-N-acetyl-alpha-D-glucosamine + N-Acetyl-alpha-D-galactosaminyl-polypeptide
Not balanced or not checked.

The same reaction in each source database:
- VMH HMR_7180: UDP-N-acetyl-alpha-D-glucosamine(2-) + Tn antigen => UDP + (GalNAc)1 (GlcNAc)1 (Ser/Thr)1
